ramB regulon
Mycobacterium tuberculosis H37Rv, Abasy Atlas

Activated targets (2):
- icl, isocitrate lyase: weak evidence
- ramB, HTH-type transcriptional regulator: weak evidence

Repressed targets (6):
- pstS3, phosphate ABC transporter substrate-binding lipoprotein PstS: weak evidence
- Rv0466, hypothetical protein: weak evidence
- pstC2, phosphate ABC transporter permease PstC: weak evidence
- Rv0464c, hypothetical protein: weak evidence
- PPE52, PPE family protein PPE52: weak evidence
- fadE24, acyl-CoA dehydrogenase FadE24: weak evidence

Targets with no stated sign (41):
- prpD, methylcitrate dehydratase PrpD: weak evidence
- Rv2452c, hypothetical protein: weak evidence
- Rv3371, diacyglycerol O-acyltransferase: weak evidence
- moaX, MoaD-MoaE fusion protein MoaX: weak evidence
- celA2a: weak evidence
- lppB, lipoprotein LppB: weak evidence
- Rv0472c, HTH-type transcriptional regulator: weak evidence
- prpR, transcriptional regulator: weak evidence
- Rv1847, esterase: weak evidence
- rpsP, 30S ribosomal protein S16: weak evidence
- Rv0473, transmembrane protein: weak evidence
- narG, nitrate reductase subunit alpha: weak evidence
- Rv2516c, hypothetical protein: weak evidence
- Rv2478c, hypothetical protein: weak evidence
- vapB18, antitoxin VapB18: weak evidence
- mazE1, antitoxin MazE1: weak evidence
- pflA, pyruvate formate lyase activating protein PflA: weak evidence
- Rv1501, hypothetical protein: weak evidence
- Rv3191c, transposase: weak evidence
- Rv1374c, hypothetical protein: weak evidence
- Rv2307B, glycine-rich protein: weak evidence
- Rv3378c, diterpene synthase: weak evidence
- pimF, glycosyltransferase: weak evidence
- cut5b: weak evidence
- Rv2517c, hypothetical protein: weak evidence
- Rv3269, hypothetical protein: weak evidence
- cut5a: weak evidence
- pgmA, phosphoglucomutase PgmA: weak evidence
- Rv3060c, GntR family transcriptional regulator: weak evidence
- wag31, cell wall synthesis protein Wag31: weak evidence
- Rv1503c, pseudo: weak evidence
- Rv2336, hypothetical protein: weak evidence
- dnaE2, error-prone DNA polymerase: weak evidence
- fadD30, long-chain-fatty-acid--AMP ligase FadD30: weak evidence
- Rv3376, phosphatase: weak evidence
- wecA, decaprenyl-phosphate N-acetylglucosaminephosphotransferase: weak evidence
- mazF1, toxin MazF1: weak evidence
- PE19, PE family protein PE19: weak evidence
- mpt63, immunogenic protein Mpt63: weak evidence
- Rv2479c: weak evidence
- Rv1356c, hypothetical protein: weak evidence
